SynGO synapse annotation of Ano1
Organism: Mus musculus
Type: Gene Ontology causal activity model
Rationale: Fig.2: "Cellular and subcellular localization of ANO1 in the retina" - "ANO1 puncta in the OPL, where photoreceptor terminals synapse onto bipolar and horizontal cell dendrites, showed immunoreactivities for synaptophysin and vesicular glutamate transporter 1 (VGLUT1), which are markers of photoreceptor terminals (Figs. 2A and B)" Fig.4: "Presynaptic localization of ANO1 in the retina" - "In the OPL, cone pedicles and rod spherules were labeled for ANO1, whereas invaginating ON-bipolar and horizontal cell dendrites, which are postsynaptic elements located at the ribbon synapse of photoreceptor terminals, and OFF-bipolar cell dendrites, which make basal junctions with cone pedicles, were unlabeled (Figs. 4A and B)." Notes: - I have refrained from making a BP annotation since the data lack synaptic context. - Based on the known transmembrane topology of the protein, the "integral component of ... membrane" term was chosen.. Experimental description: - "Three-month-old male C57BL/6 mice (Orient Bio, Seongnam, Korea) were used in this study. "
Gene products: Ano1

Annotated activities:
1. activity of Ano1 [PMID 23840801]
   occurs in: presynaptic membrane (part of glutamatergic synapse (part of retina)) [PMID 23840801]